Organism: Homo sapiens
Source: CORUM
Cell line: HeLa cells
Purification: coimmunoprecipitation; pull down
Reference: PMID 11948190

Subunits (2):
- PARP1 (poly(ADP-ribose) polymerase 1): Poly [ADP-ribose] polymerase 1
- PARP2 (poly(ADP-ribose) polymerase 2): Poly [ADP-ribose] polymerase 2

Complex: PARP1-PARP2 complex
PARP-1 and PARP-2 can associate to form homo- or heterodimers and can be reciprocally poly(ADP-ribosyl)ated. The major in vivo form of the PARP2 protein is its hetero-oligomeric complex with PARP1. The complex is stabilized by the interaction with SSB-containing DNA. This indicates that PARP2 can regulate the activity of PARP1 via hetero-oligomerization of the proteins in complex with damaged DNA (PMID:33925170).
Functions: DNA binding; DNA repair; DNA damage response; regulation of single strand break repair; regulation of base-excision repair
